Pathway figure: A model of APLP2’s effect on MHC class I internalization is shown
Paper: Regulation of Major Histocompatibility Complex Class I Molecule Expression on Cancer Cells by Amyloid Precursor-Like Protein 2. Haley L. Peters, et al. Immunol Res. ;51(1):39-44. PMC3194006, F3
Automatic matches of the figure's words to Homo sapiens gene names (unchecked): CLTB, APLP2, CLTC, CLTA

Caption: A model of APLP2’s effect on MHC class I internalization is shown. MHC class I molecules, at the surfaces of cancer cells, present tumor antigens to cytotoxic T lymphocytes (not shown to scale) and induce lysis of the malignant cells. Cancer cells (especially pancreatic cancer cells over-express APLP2. APLP2 first interacts with the MHC class I molecule in the area of the plasma membrane. By clathrin-dependent endocytosis, APLP2 is internalized, and diverts the MHC class I molecule into the same pathway. In addition, APLP2 reduces MHC class I recycling by routing the internalized MHC class I molecules to lysosomes.
